A KEGG ortholog group

## Functional classification
KEGG Orthology (KO) > Brite Hierarchies > Protein families: metabolism > Peptidases and inhibitors
Enzymes > 3. Hydrolases > 3.4  Acting on peptide bonds (peptidases) > 3.4.21  Serine endopeptidases > 3.4.21.101  this ortholog
Peptidases and inhibitors > Serine peptidases > Family S53

The ortholog described above: xanthomonalisin
KEGG ortholog K05999
EC: 3.4.21.101

## References
Oda K et al. Cloning and expression of an isovaleryl pepstatin-insensitive carboxyl proteinase gene from Xanthomonas sp. T-22. J Biochem 120:564-72 (1996) PMID:8902622
